MNXR204662: reaction in the MetaNetX namespace

Reaction: Dodecanoyl-ACP (n-C12:0ACP) (MNXM1563945) + NADP(+) (MNXM5) = trans-Dodec-2-enoyl-[acyl-carrier protein] (MNXM1564105) + NADPH (MNXM738702)
Not balanced or not checked.
Compounds:
- Dodecanoyl-ACP (n-C12:0ACP) (MNXM1563945; vmhM:ddcaACP), C12H23OS*, charge 0, SMILES [*]SC(=O)CCCCCCCCCCC
- NADP(+) (MNXM5; chebi:58349), C21H25N7O17P3, charge -3, SMILES NC(=O)C1=CC=C[N+]([C@@H]2O[C@H](COP(=O)([O-])OP(=O)([O-])OC[C@H]3O[C@@H](N4C=NC5=C4N=CN=C5N)[C@H](OP(=O)([O-])[O-])[C@@H]3O)[C@@H](O)[C@H]2O)=C1
- trans-Dodec-2-enoyl-[acyl-carrier protein] (MNXM1564105; vmhM:tddec2eACP), C23H41N2O8PS*, charge -1, SMILES [*]OP(=O)([O-])OCC(C)(C)C(O)C(=O)NCCC(=O)NCCSC(=O)C=CCCCCCCCCC
- NADPH (MNXM738702; chebi:57783), C21H26N7O17P3, charge -4, SMILES NC(=O)C1=CN([C@@H]2O[C@H](COP(=O)([O-])OP(=O)([O-])OC[C@H]3O[C@@H](N4C=NC5=C4N=CN=C5N)[C@H](OP(=O)([O-])[O-])[C@@H]3O)[C@@H](O)[C@H]2O)C=CC1

The same reaction in each source database:
- VMH EAR120y: Nicotinamide adenine dinucleotide phosphate - reduced + h + trans-Dodec-2-enoyl-[acyl-carrier protein] => Nicotinamide adenine dinucleotide phosphate + Dodecanoyl-ACP (n-C12:0ACP)
